Pathway figure: MEP pathway
Paper: Synthesis and Kinetic evaluation of an azido analogue of methylerythritol phosphate: a Novel Inhibitor of E. coli YgbP/IspD. Zoljargal Baatarkhuu, et al. Sci Rep. 2018;8:17892. PMC6297244, F1
Possible Homo sapiens genes, matched automatically to the figure's text: MATN1, SLC25A1, WDTC1
